bis(8-quinolinolato)copper(II)
Danio rerio, Comparative Toxicogenomics Database, MeSH C047488

Bis(8-quinolinolato)copper(II) results in increased expression of mRNA:
- alcama, egr2a, gap43, gfap, hoxb1a, nes, neurog1, otx2b, pax2a, pax6a, tp53 (PMID 30878792)

Bis(8-quinolinolato)copper(II) results in decreased expression of mRNA:
- dll4, syn2a, vegfc (PMID 30878792)

Bis(8-quinolinolato)copper(II) results in decreased expression of protein:
- ache (PMID 30878792)

Bis(8-quinolinolato)copper(II) results in increased expression of protein:
- cat (PMID 30878792)

Effects on cell and tissue processes:
- bis(8-quinolinolato)copper(II) results in decreased blood vessel development, in Embryo, Nonmammalian, Head (PMID 30878792)
- bis(8-quinolinolato)copper(II) results in decreased blood vessel development, in Embryo, Nonmammalian, Tail (PMID 30878792)
- bis(8-quinolinolato)copper(II) results in decreased central nervous system morphogenesis, in Embryo, Nonmammalian, Brain (PMID 30878792)
- bis(8-quinolinolato)copper(II) results in decreased central nervous system neuron development, in Embryo, Nonmammalian, Brain (PMID 30878792)
- bis(8-quinolinolato)copper(II) results in decreased larval locomotory behavior, in Body Regions (PMID 30878792)
- bis(8-quinolinolato)copper(II) results in increased lipid oxidation, in Embryo, Nonmammalian (PMID 30878792)
- [bis(8-quinolinolato)copper(II) results in increased lipid oxidation] which results in increased abundance of Malondialdehyde, in Embryo, Nonmammalian (PMID 30878792)
- bis(8-quinolinolato)copper(II) results in decreased locomotion involved in locomotory behavior, in Body Regions (PMID 30878792)
- bis(8-quinolinolato)copper(II) results in decreased musculoskeletal movement, in Embryo, Nonmammalian, Tail (PMID 30878792)
- bis(8-quinolinolato)copper(II) results in increased negative regulation of blood circulation, in Embryo, Nonmammalian, Cardiovascular System (PMID 30878792)
- bis(8-quinolinolato)copper(II) results in increased negative regulation of heart rate, in Embryo, Nonmammalian, Heart (PMID 30878792)
- bis(8-quinolinolato)copper(II) results in increased positive regulation of apoptotic process, in Embryo, Nonmammalian, Brain (PMID 30878792)
- bis(8-quinolinolato)copper(II) results in increased positive regulation of apoptotic process, in Embryo, Nonmammalian, Tail (PMID 30878792)
- bis(8-quinolinolato)copper(II) results in increased positive regulation of reactive oxygen species biosynthetic process, in Embryo, Nonmammalian, Head (PMID 30878792)
- bis(8-quinolinolato)copper(II) results in increased positive regulation of reactive oxygen species biosynthetic process, in Embryo, Nonmammalian, Spinal Cord (PMID 30878792)
- bis(8-quinolinolato)copper(II) results in increased positive regulation of reactive oxygen species biosynthetic process, in Embryo, Nonmammalian, Cardiovascular System (PMID 30878792)
- bis(8-quinolinolato)copper(II) results in increased positive regulation of superoxide dismutase activity, in Embryo, Nonmammalian (PMID 30878792)
- bis(8-quinolinolato)copper(II) results in decreased swimming behavior, in Body Regions (PMID 30878792)
